# Tyrosine--tRNA ligase, mitochondrial (YARS2, UniProt Q9Y2Z4)

Organism: Homo sapiens
EC: 6.1.1.1
Copies in the complex: 2

## Function
Catalyzes the attachment of tyrosine to tRNA(Tyr) in a two-step reaction: tyrosine is first activated by ATP to form Tyr-AMP and then transferred to the acceptor end of tRNA(Tyr) (By similarity).

## Reactions catalysed
Adenosine triphosphate + L-Tyrosine + tRNA(Tyr) => Adenosine monophosphate + Pyrophosphate + L-Tyrosyl-tRNA(Tyr)